Subunit: IL9
Organism: Homo sapiens

Complexes listed under this subunit:
IL9 x4 [PDB; PDB:7ox1, PDB:7ox2]